Ligand: Rhein
Organism: Homo sapiens

Receptors in cell-cell communication lists:
1. RXRA (Retinoic acid receptor RXR-alpha): listed by MetaLinksDB; metabolite binding; score 800